# fabR-yijD

Organism: Escherichia coli K-12 MG1655
Source: RegulonDB 14.5
Location: 4161067-4162130, forward strand
Promoter sequences: the transcription start is the capital letter

Genes in order:
1. fabR (b3963): DNA-binding transcriptional repressor FabR
2. yijD (b3964): DUF1422 domain-containing inner membrane protein YijD

Transcription units:
- fabR, yijD. Weak evidence.
